# References for The Porin-Cytochrome c (Cyc2) Family (TC 5.B.9)

Castelle, C., M. Guiral, G. Malarte, F. Ledgham, G. Leroy, M. Brugna, and M.T. Giudici-Orticoni. (2008). A new iron-oxidizing/O2-reducing supercomplex spanning both inner and outer membranes, isolated from the extreme acidophile Acidithiobacillus ferrooxidans. J. Biol. Chem. 283: 25803-25811.
Jiang, V., S.D. Khare, and S. Banta. (2021). Computational Structure Prediction Provides a Plausible Mechanism for Electron Transfer by the Outer Membrane Protein Cyc2 from Acidithiobacillus ferrooxidans. Protein. Sci. [Epub: Ahead of Print]
Kucera, J., E. Pakostova, J. Lochman, O. Janiczek, and M. Mandl. (2016). Are there multiple mechanisms of anaerobic sulfur oxidation with ferric iron in Acidithiobacillus ferrooxidans? Res. Microbiol. 167: 357-366.
Liu, W., J. Lin, X. Pang, S. Mi, S. Cui, and J. Lin. (2013). Increases of ferrous iron oxidation activity and arsenic stressed cell growth by overexpression of Cyc2 in Acidithiobacillus ferrooxidans ATCC19859. Biotechnol Appl Biochem 60: 623-628.
White, G.F., M.J. Edwards, L. Gomez-Perez, D.J. Richardson, J.N. Butt, and T.A. Clarke. (2016). Mechanisms of Bacterial Extracellular Electron Exchange. Adv Microb Physiol 68: 87-138.